N-terminal N-methyl-L-prolyl-L-prolyl-L-lysyl-[protein] (cpd42538) in ModelSEED biochemistry

Formed in:
- S-Adenosyl-L-methionine + N-terminal L-prolyl-L-prolyl-L-lysyl-[protein] <=> S-Adenosyl-homocysteine + H+ + N-terminal N-methyl-L-prolyl-L-prolyl-L-lysyl-[protein] (rxn53633)
Consumed in:
- S-Adenosyl-L-methionine + N-terminal N-methyl-L-prolyl-L-prolyl-L-lysyl-[protein] <=> S-Adenosyl-homocysteine + H+ + N-terminal N,N-dimethyl-L-prolyl-L-prolyl-L-lysyl-[protein] (rxn53755)